Golgi apparatus;Plasma membrane
Organism: Homo sapiens
Source: HPA subcellular, additional location

Members (16):
CRYL1, CSDE1, CYTH2, DLL3, FABP3, FCGR1A, FMNL2, HIDE1, ITM2A, KCNS3, RC3H1, RTL3, S100A3, TREML1, TRPM1, WWP1